Gdpd2 (MGI:MGI:1918834)
GO-CAM causal activity model. Organism: Mus musculus.

Annotated activities:
- Gdpd2 acts causally upstream of or within actin filament organization [direct assay: PMID 12933806]
- Gdpd2 acts causally upstream of or within positive regulation of osteoblast differentiation [direct assay: PMID 12933806]
Other statements:
- Gdpd2 (located in actin filament) [direct assay: PMID 12933806]
- Gdpd2 (located in lamellipodium) [direct assay: PMID 12933806]
- Gdpd2 (located in plasma membrane) [direct assay: PMID 12933806]